Ligand: PRU-12
Type: synthetic organic

Targets:
1. TRPML1 [MCOLN1] (channel blocker, inhibition; pIC50 6.6; human; PMID 33859333)
2. TRPML2 [MCOLN2] (inhibitor, inhibition; pIC50 5.3; human; PMID 33859333)
3. TRPML3 [MCOLN3] (inhibitor, inhibition; pIC50 4.8; human; PMID 33859333)